Participants:
- a long-chain (3R)-hydroxyacyl-CoA [long-chain (R)-3-hydroxyacyl-CoA(4−)]: CHEBI:229602; formula C24H35N7O18P3SR, charge -4; SMILES *[C@@H](O)CC(=O)SCCNC(=O)CCNC(=O)[C@H](O)C(C)(C)COP(=O)([O-])OP(=O)([O-])OC[C@H]1O[C@@H](n2cnc3c(N)ncnc32)[C@H](O)[C@@H]1OP(=O)([O-])[O-]
- NAD(+) [NAD(1−)]: CHEBI:57540; formula C21H26N7O14P2, charge -1; SMILES NC(=O)c1ccc[n+]([C@@H]2O[C@H](COP(=O)([O-])OP(=O)([O-])OC[C@H]3O[C@@H](n4cnc5c(N)ncnc54)[C@H](O)[C@@H]3O)[C@@H](O)[C@H]2O)c1
- a long-chain 3-oxo-fatty acyl-CoA [long-chain 3-oxo-fatty acyl-CoA(4−)]: CHEBI:136758; formula C24H33N7O18P3SR, charge -4; SMILES *C(=O)CC(=O)SCCNC(=O)CCNC(=O)[C@H](O)C(C)(C)COP(=O)([O-])OP(=O)([O-])OC[C@H]1O[C@@H](n2cnc3c(N)ncnc32)[C@H](O)[C@@H]1OP(=O)([O-])[O-]
- NADH [NADH(2−)]: CHEBI:57945; formula C21H27N7O14P2, charge -2; SMILES NC(=O)C1=CN([C@@H]2O[C@H](COP(=O)([O-])OP(=O)([O-])OC[C@H]3O[C@@H](n4cnc5c(N)ncnc54)[C@H](O)[C@@H]3O)[C@@H](O)[C@H]2O)C=CC1
- H(+) [hydron]: CHEBI:15378; formula H, charge 1; SMILES [H+]
Reaction SMILES (left to right): *[C@@H](O)CC(=O)SCCNC(=O)CCNC(=O)[C@H](O)C(C)(C)COP(=O)([O-])OP(=O)([O-])OC[C@H]1O[C@@H](N2C=NC3=C2N=CN=C3N)[C@H](O)[C@@H]1OP(=O)([O-])[O-].NC(=O)C1=CC=C[N+]([C@@H]2O[C@H](COP(=O)([O-])OP(=O)([O-])OC[C@H]3O[C@@H](N4C=NC5=C4N=CN=C5N)[C@H](O)[C@@H]3O)[C@@H](O)[C@H]2O)=C1>>*C(=O)CC(=O)SCCNC(=O)CCNC(=O)[C@H](O)C(C)(C)COP(=O)([O-])OP(=O)([O-])OC[C@H]1O[C@@H](N2C=NC3=C2N=CN=C3N)[C@H](O)[C@@H]1OP(=O)([O-])[O-].NC(=O)C1=CN([C@@H]2O[C@H](COP(=O)([O-])OP(=O)([O-])OC[C@H]3O[C@@H](N4C=NC5=C4N=CN=C5N)[C@H](O)[C@@H]3O)[C@@H](O)[C@H]2O)C=CC1.[H+]
Status: approved, chemically balanced.

Enzymes curated in Swiss-Prot (3 proteins, 3 organisms):
- Homo sapiens (Human): HSD17B4, Peroxisomal multifunctional enzyme type 2 (P51659; physiological direction left-to-right; experimental; PMID:15060085)
- Mus musculus (Mouse): Hsd17b4, Peroxisomal multifunctional enzyme type 2 (P51660; physiological direction left-to-right; by similarity)
- Rattus norvegicus (Rat): Hsd17b4, Peroxisomal multifunctional enzyme type 2 (P97852; physiological direction left-to-right; by similarity)

These participants make up RHEA:78935: a long-chain (3R)-hydroxyacyl-CoA + NAD(+) = a long-chain 3-oxo-fatty acyl-CoA + NADH + H(+)
Gene Ontology function: GO:0106386 (3R)-3-hydroxyacyl-CoA dehydrogenase (NAD+) activity
Comment: Parent reaction
Specific form of: a (3R)-3-hydroxyacyl-CoA + NAD(+) = a 3-oxoacyl-CoA + NADH + H(+) (RHEA:32711)
General form of 23 reaction(s):
- (3R)-hydroxyhexadecanoyl-CoA + NAD(+) = 3-oxohexadecanoyl-CoA + NADH + H(+) (RHEA:40243)
- (3R)-hydroxydocosanoyl-CoA + NAD(+) = 3-oxodocosanoyl-CoA + NADH + H(+) (RHEA:78579)
- (3R)-hydroxyeicosanoyl-CoA + NAD(+) = 3-oxoeicosanoyl-CoA + NADH + H(+) (RHEA:78595)
- (3R)-hydroxyoctadecanoyl-CoA + NAD(+) = 3-oxooctadecanoyl-CoA + NADH + H(+) (RHEA:78607)
- (3R)-hydroxytetradecanoyl-CoA + NAD(+) = 3-oxotetradecanoyl-CoA + NADH + H(+) (RHEA:78667)
- (3R)-hydroxy-(7Z,10Z,13Z,16Z,19Z)-docosapentaenoyl-CoA + NAD(+) = 3-oxo-(7Z,10Z,13Z,16Z,19Z)-docosapentaenoyl-CoA + NADH + H(+) (RHEA:84307)
- (3R)-hydroxy-(7Z,10Z,13Z,16Z)-docosatetraenoyl-CoA + NAD(+) = (7Z,10Z,13Z,16Z)-3-oxodocosatetraenoyl-CoA + NADH + H(+) (RHEA:84387)
- (3R)-hydroxy-(8Z,11Z,14Z,17Z)-eicosatetraenoyl-CoA + NAD(+) = 3-oxo-(8Z,11Z,14Z,17Z)-eicosatetraenoyl-CoA + NADH + H(+) (RHEA:84795)
- 3R-hydroxy-(6Z,9Z,12Z,15Z)-octadecatetraenoyl-CoA + NAD(+) = 3-oxo-(6Z,9Z,12Z,15Z)-octadecatetraenoyl-CoA + NADH + H(+) (RHEA:84803)
- (3R)-hydroxy-(7Z,10Z,13Z)-hexadecatrienoyl-CoA + NAD(+) = 3-oxo-(7Z,10Z,13Z)-hexadecatrienoyl-CoA + NADH + H(+) (RHEA:84815)
- (3R)-hydroxy-(8Z,11Z)-tetradecadienoyl-CoA + NAD(+) = 3-oxo-(8Z,11Z)-tetradecadienoyl-CoA + NADH + H(+) (RHEA:84831)
- (3R)-hydroxy-(8Z,11Z,14Z)-eicosatrienoyl-CoA + NAD(+) = 3-oxo-(8Z,11Z,14Z)-eicosatrienoyl-CoA + NADH + H(+) (RHEA:84867)
- (3R)-hydroxy-(6Z,9Z,12Z)-octadecatrienoyl-CoA + NAD(+) = 3-oxo-(6Z,9Z,12Z)-octadecatrienoyl-CoA + NADH + H(+) (RHEA:84871)
- (3R)-hydroxy-(7Z,10Z)-hexadecadienoyl-CoA + NAD(+) = 3-oxo-(7Z,10Z)-hexadecadienoyl-CoA + NADH + H(+) (RHEA:84875)
- (3R)-hydroxy-(13Z)-docosenoyl-CoA + NAD(+) = 3-oxo-(13Z)-docosenoyl-CoA + NADH + H(+) (RHEA:86171)
- (3R)-hydroxy-(11Z)-eicosenoyl-CoA + NAD(+) = 3-oxo-(11Z)-eicosenoyl-CoA + NADH + H(+) (RHEA:86179)
- (3R)-hydroxy-(9Z)-octadecenoyl-CoA + NAD(+) = 3-oxo-(9Z-octadecenoyl)-CoA + NADH + H(+) (RHEA:86183)
- (3R)-hydroxy-(7Z)-hexadecenoyl-CoA + NAD(+) = 3-oxo-(7Z-hexadecenoyl)-CoA + NADH + H(+) (RHEA:86187)
- (3R)-hydroxy-(5Z)-tetradecenoyl-CoA + NAD(+) = 3-oxo-(5Z-tetradecenoyl)-CoA + NADH + H(+) (RHEA:86191)
- (3R)-hydroxy-(11Z)-docosenoyl-CoA + NAD(+) = 3-oxo-(11Z)-docosenoyl-CoA + NADH + H(+) (RHEA:86195)
- (3R)-hydroxy-(9Z)-eicosenoyl-CoA + NAD(+) = 3-oxo-(9Z)-eicosenoyl-CoA + NADH + H(+) (RHEA:86199)
- (3R)-hydroxy-(7Z)-octadecenoyl-CoA + NAD(+) = 3-oxo-(7Z)-octadecenoyl-CoA + NADH + H(+) (RHEA:86203)
- (3R)-hydroxy-(5Z)-hexadecenoyl-CoA + NAD(+) = 3-oxo-(5Z)-hexadecenoyl-CoA + NADH + H(+) (RHEA:86207)
